Germline mutations in apoptosis pathway genes in ovarian cancer; the functional role of a TP53I3 (PIG3) variant in ROS production and DNA repair
Germline mutations in apoptosis pathway genes in ovarian cancer; the functional role of a TP53I3 (PIG3) variant in ROS production and DNA repair. Sophia R. Chaudhry, et al. Cell Death Discov. 2021;7:62. PMC8007802, F1

A The TP53I3-S252X and FANCM-R1931X mutation found in the OCJ19 proband (arrow) and has a family history of breast and ovarian cancer. B Patient OCG14 also has a family history of breast and ovarian cancer. No RRO represents no surgical prevention intervention and A&W means the relative is alive and well.
